Pathway figure: Adult Hippocampal Neurogenesis and Alzheimer's Disease: Novel Application of Mesenchymal Stem Cells and their Role in Hippocampal Neurogenesis
Paper: Adult Hippocampal Neurogenesis and Alzheimer's Disease: Novel Application of Mesenchymal Stem Cells and their Role in Hippocampal Neurogenesis. Mahdi Noureddini, et al. Int J Mol Cell Med. 2021 Winter;10(1):1-10. PMC8256831, F2
Possible Homo sapiens genes, matched automatically to the figure's text: MSC, BDNF, IGF1

Caption: The hippocampal neurogenesis in the adult brain. A) The subgranular zone (SGZ) of the hippocampal dentate gyrus (DG) niche in the rodent brain received mesenchymal stem cells; B) Adult MSCs can naturally secrete trophic factors and cytokines which are important for the generation and differentiation of newborn neurons in neurogenic regions of the adult brain such as SGZ of the dentate gyrus. Quiescent radial-glia-like type I neural progenitor cells (QNPs) can generate proliferating intermediate progenitor cells with transient amplifying characteristics. These intermediate progenitor cells can give rise to type III cells and subsequently differentiate into dentate granule neurons such as immature and mature granule neurons. The Notch signaling pathway has a critical role in maintaining active NSCs in the developing CNS. Moreover, WNT3 is expressed in the SGZ of the DG, and its overexpression is essential to increase neurogenesis. WNTs can be produced by astrocytes in the adult hippocampal niche, and support the proliferation and differentiation of neural progenitor cells. Besides stem cell factors can modulate microglial functions and induce activation of the neuroprotective effects of microglia. Brain-derived neurotrophic factor (BDNF) produced by microglia can modulate motor learning-dependent synapse formation. Furthermore, vascular endothelial growth factor (VEGF) can be up-regulated in AD-MSCs-treated animals. VEGF is a signal protein produced by cells that regulate vascular permeability and angiogenesis
